SRPK1 (Homo sapiens): relations recorded in HumanCyc
Pathway Commons derived these pairs by rule from the database's reactions. Any PMIDs belong to those reactions, and may not test the pair.

SRPK1 catalyses a step that follows the step catalysed by OGA [PMID 11788610].